Organisms with evidence: Escherichia coli K-12 substr. MG1655
Source: MetaCyc
The source copy stores no step order; order and directions below are inferred from shared metabolites.

Reaction steps:
1. oxaloacetate + L-glutamate <=> L-aspartate + 2-oxoglutarate (EC 2.6.1.1)
   enzyme: aspartate aminotransferase [Pseudoalteromonas haloplanktis], encoded by aspC (Q3IED5)
   enzyme: aspartate transaminase [Rattus norvegicus], encoded by Got1 (P13221)
   enzyme: aspartate aminotransferase [Sus scrofa], encoded by GOT1 (P00503); cofactors: pyridoxal 5'-phosphate; inhibited by glutarate, maleate, succinate, adipate; located in cytosol
   enzyme: aspartate transaminase [Panicum miliaceum], encoded by AAT3 (Q43305); located in mitochondrion
   enzyme: aspartate aminotransferase [Methanocaldococcus jannaschii], encoded by serC (MJ0959)
   enzyme: aspartate aminotransferase [Saccharomyces cerevisiae], encoded by AAT2 (YLR027C); cofactors: pyridoxal 5'-phosphate
   enzyme: aspartate aminotransferase [Homo sapiens], encoded by GOT1 (P17174); located in cytosol
   enzyme: aspartate aminotransferase [Sulfolobus solfataricus], encoded by aspB-2 (SSO0897); cofactors: pyridoxal 5'-phosphate; inhibited by sodium tetrahydridoborate
   enzyme: aspartate transaminase [Escherichia coli], encoded by aspC (b0928); cofactors: pyridoxal 5'-phosphate; inhibited by (S)-4-amino-4,5-dihydro-2-thiophenecarboxylate, maleate (competitive), 2-methylaspartate (allosteric); located in cytosol
   enzyme: aspartate aminotransferase, gene not recorded
2. L-aspartate + ATP => L-aspartyl-4-phosphate + ADP (EC 2.7.2.4)
   enzyme: aspartokinase [Corynebacterium glutamicum], encoded by lysCβ (Cgl0251)
   enzyme: aspartate kinase I [Bacillus subtilis], encoded by dapG (BSU16760); inhibited by meso-diaminopimelate; located in cytosol
   enzyme: aspartate kinase [Escherichia coli], encoded by thrA (b0002); activated by L-homoserine; inhibited by L-threonine (competitive), L-lysine
   enzyme: aspartate kinase [Methanocaldococcus jannaschii], encoded by MJ0571; cofactors: Mg2+; inhibited by L-threonine (competitive)
   enzyme: aspartate kinase [Escherichia coli], encoded by lysC (b4024); inhibited by L-lysine (allosteric), S-(2-aminoethyl)-L-cysteine, L-leucine; located in cytosol
   enzyme: aspartate kinase [Escherichia coli], encoded by metL (b3940); located in cytosol
   enzyme: aspartate kinase [Arabidopsis thaliana], encoded by AK3 (At3g02020)
   enzyme: aspartate kinase II [Bacillus subtilis], encoded by lysCβ (BSU28470); activated by ammonium, K+; inhibited by L-lysine (noncompetitive)
   enzyme: aspartokinase [Halomonas elongata DSM 2581], encoded by lysC (E1V8H0)
   enzyme: aspartate kinase III [Bacillus subtilis], encoded by yclM (BSU03790); activated by L-threonine (allosteric); inhibited by L-lysine (noncompetitive)
3. L-aspartyl-4-phosphate + NADPH + H+ <=> L-aspartate 4-semialdehyde + phosphate + NADP+ (EC 1.2.1.11)
   enzyme: aspartate-semialdehyde dehydrogenase [Methanocaldococcus jannaschii], encoded by asd (MJ0205)
   enzyme: aspartate semialdehyde dehydrogenase [Arabidopsis thaliana], encoded by AT1G14810 (Q8VYI4)
   enzyme: aspartate-β-semialdehyde dehydrogenase [Vibrio cholerae], encoded by asd (VC_2036)
   enzyme: aspartate-semialdehyde dehydrogenase [Halomonas elongata DSM 2581], encoded by asd (E1VB58); inhibited by formaldehyde
   enzyme: aspartate-semialdehyde dehydrogenase [Escherichia coli], encoded by asd (b3433); inhibited by glutathione, boric acid, 5,5'-dithio-bis-2-nitrobenzoate, ammonium, Na+, L-2-amino-4-oxo-5-chloropentanoate (competitive), K+, iodoacetate (noncompetitive), p-hydroxymercuribenzoate (noncompetitive), tris, N-ethylmaleimide (noncompetitive), L-cystine; located in cytosol
   enzyme: aspartate semialdehyde dehydrogenase [Bacillus subtilis], encoded by asd (BSU16750)
4. L-aspartate 4-semialdehyde + NAD(P)H + H+ => L-homoserine + NAD(P)+ (EC 1.1.1.3)
   enzyme: homoserine dehydrogenase [Escherichia coli], encoded by thrA (b0002); activated by L-threonine (allosteric), ATP, K+; inhibited by L-2-amino-4-oxo-5-chloropentanoate
   enzyme: homoserine dehydrogenase [Escherichia coli], encoded by metL (b3940); located in cytosol
5. L-homoserine + succinyl-CoA => O-succinyl-L-homoserine + coenzyme A (EC 2.3.1.46)
   enzyme: homoserine O-succinyltransferase [Escherichia coli], encoded by metA (b4013); inhibited by iodoacetamide, S-adenosyl-L-methionine (allosteric), diethylpyrocarbonate, L-methionine (allosteric), α-methylmethionine; located in cytosol
6. O-succinyl-L-homoserine + L-cysteine <=> L-cystathionine + succinate + H+ (EC 2.5.1.48)
   enzyme: cystathionine γ-synthase [Saccharomyces cerevisiae], encoded by STR2 (YJR130C)
   enzyme: O-succinylhomoserine(thiol)-lyase [Escherichia coli], encoded by metB (b3939); cofactors: pyridoxal 5'-phosphate; located in cytosol
   enzyme: cystathionine γ-lyase [Helicobacter pylori], encoded by metB (HP_0106)
7. L-cystathionine + H2O => L-homocysteine + pyruvate + ammonium (EC 4.4.1.13)
   enzyme: cystathionine β-lyase [Escherichia coli], encoded by malY (b1622); cofactors: pyridoxal 5'-phosphate; located in cytosol
   enzyme: L-cystathionine β-lyase [Corynebacterium striatum], encoded by metC (Q64HC5); cofactors: pyridoxal 5'-phosphate
   enzyme: cystathionine β-lyase [Saccharomyces cerevisiae], encoded by STR3 (YGL184C); cofactors: pyridoxal 5'-phosphate; located in peroxisomal membrane
   enzyme: cystathionine β-lyase [Escherichia coli], encoded by metC (b3008); cofactors: pyridoxal 5'-phosphate; inhibited by trifluoroalanine (irreversible), L-cysteine (competitive), (2S,3E)-2-amino-4-(2-aminoethoxy)but-3-enoate (competitive); located in cytosol
   enzyme: cystathionine β-lyase [Arabidopsis thaliana], encoded by CBL1 (At3g57050); cofactors: pyridoxal 5'-phosphate; inhibited by (2S,3E)-2-amino-4-(2-aminoethoxy)but-3-enoate
8. pyruvate + L-aspartate 4-semialdehyde => (2S,4S)-4-hydroxy-2,3,4,5-tetrahydrodipicolinate + H2O + H+ (EC 4.3.3.7)
   enzyme: 4-hydroxy-tetrahydrodipicolinate synthase [Corynebacterium glutamicum], encoded by dapA (Cgl1971)
   enzyme: 4-hydroxy-tetrahydrodipicolinate synthase [Bacillus licheniformis], encoded by dapA (Q65JG7)
   enzyme: dihydrodipicolinate synthase [Bacillus subtilis], encoded by dapA (BSU16770); located in cytosol
   enzyme: 4-hydroxy-tetrahydrodipicolinate synthase [Escherichia coli], encoded by dapA (b2478); inhibited by 3-bromopyruvate (competitive), succinate semialdehyde (competitive), 2-oxopimelate (irreversible), dipicolinate (competitive), L-lysine (mixed), hydroxypyruvate, S-(2-aminoethyl)-L-cysteine; located in cytosol
   enzyme: 4-hydroxy-tetrahydrodipicolinate synthase, gene not recorded; inhibited by L-lysine (competitive)
   enzyme: 4-hydroxy-tetrahydrodipicolinate synthase [Glycine max], encoded by DapA; located in plastid
   follows step 3
9. (2S,4S)-4-hydroxy-2,3,4,5-tetrahydrodipicolinate + NAD(P)H + H+ => (S)-2,3,4,5-tetrahydrodipicolinate + NAD(P)+ + H2O (EC 1.17.1.8)
   enzyme: 4-hydroxy-tetrahydrodipicolinate reductase [Corynebacterium glutamicum], encoded by dapB (Cgl1973)
   enzyme: 4-hydroxy-tetrahydrodipicolinate reductase, gene not recorded; inhibited by dipicolinate (competitive), NADP+
   enzyme: 4-hydroxy-tetrahydrodipicolinate reductase [Bacillus subtilis], encoded by dapB (BSU22490); cofactors: FMN; inhibited by Cu2+, Fe3+, Cd2+, dipicolinate (noncompetitive), o-phenanthroline
   enzyme: 4-hydroxy-tetrahydrodipicolinate reductase [Mycobacterium tuberculosis], encoded by dapB (Rv2773c)
   enzyme: 4-hydroxy-tetrahydrodipicolinate reductase [Escherichia coli], encoded by dapB (b0031); inhibited by NADP+ (competitive); located in cytosol
10. H2O + (S)-2,3,4,5-tetrahydrodipicolinate + succinyl-CoA => N-succinyl-2-amino-6-ketopimelate + coenzyme A (EC 2.3.1.117)
   enzyme: tetrahydrodipicolinate succinylase [Escherichia coli], encoded by dapD (b0166); inhibited by Cu2+, Zn2+, Co2+; located in cytosol
11. N-succinyl-2-amino-6-ketopimelate + L-glutamate <=> N-succinyl-L,L-2,6-diaminopimelate + 2-oxoglutarate (EC 2.6.1.17)
   enzyme: N-succinyldiaminopimelate-aminotransferase [Bordetella pertussis], encoded by dapC (Q9ZEX3); cofactors: pyridoxal 5'-phosphate
   enzyme: N-succinyldiaminopimelate aminotransferase [Escherichia coli], encoded by argD (b3359); cofactors: pyridoxal 5'-phosphate; inhibited by hydroxylamine, 2-oxoglutarate; located in cytosol
   enzyme: N-succinyldiaminopimelate aminotransferase [Escherichia coli], encoded by serC (b0907); cofactors: pyridoxal 5'-phosphate; located in cytosol
12. H2O + N-succinyl-L,L-2,6-diaminopimelate => L,L-diaminopimelate + succinate (EC 3.5.1.18)
   enzyme: succinyl-diaminopimelate desuccinylase [Escherichia coli], encoded by dapE (b2472); cofactors: Zn2+, Co2+; located in cytosol
   enzyme: N-succinyl-L,L-diaminopimelate desuccinylase [Haemophilus influenzae], encoded by dapE (HI_0102); cofactors: Co2+, Zn2+; inhibited by meso-diaminopimelate (competitive), L,L-diaminopimelate (competitive)
13. L,L-diaminopimelate <=> meso-diaminopimelate (EC 5.1.1.7)
   enzyme: diaminopimelate epimerase [Escherichia coli], encoded by dapF (b3809); inhibited by (2R,3R,6S)-3-fluoro-2,6-diaminopimelate (competitive), 2-(4-amino-4-carboxybutyl)aziridine-2-carboxylate (irreversible), (2R,3S,6S)-3-fluoro-2,6-diaminopimelate (competitive), (2S,3S,6S)-3-fluoro-2,6-diaminopimelate (competitive), N-hydroxy DAP (competitive), N-amino DAP, (2R,3S,6S)-2,6-diamino-3-hydroxy-diaminopimelate (competitive), 4-methylene diaminopimelate (noncompetitive), (2S,3R,6S)-2,6-diamino-3-hydroxydiaminopimelate (competitive), (2S,3R,6S)-3-fluoro-2,6-diaminopimelate (competitive), a lanthionine isomer (competitive), 3-chlorodiaminopimelate (competitive); located in cytosol
   enzyme: diaminopimelate epimerase, gene not recorded
   enzyme: diaminopimelate epimerase, gene not recorded; activated by 2,3-bis(sulfanyl)propan-1-ol
   enzyme: diaminopimelate epimerase [Haemophilus influenzae], encoded by dapF
   enzyme: diaminopimelate epimerase [Bacillus subtilis], encoded by dapF
14. meso-diaminopimelate + H+ => L-lysine + CO2 (EC 4.1.1.20)
   enzyme: diaminopimelate decarboxylase [Bacillus subtilis], encoded by lysA (BSU23380); cofactors: pyridoxal 5'-phosphate; inhibited by L-lysine (competitive)
   enzyme: diaminopimelate decarboxylase [Arabidopsis thaliana], encoded by AT3G14390 (At3g14390), AT5G11880 (At5g11880)
   enzyme: diaminopimelate decarboxylase [Escherichia coli], encoded by lysA (b2838); cofactors: pyridoxal 5'-phosphate; activated by 2,3-bis(sulfanyl)propan-1-ol; inhibited by 1,2-diaminopropanoate (competitive), penicillamine, L-lysine, L-glutamate (competitive), L-cystine (competitive), alpha-aminopimelate (competitive); located in cytosol
15. 5-methyltetrahydropteroyl tri-L-glutamate + L-homocysteine => tetrahydropteroyl tri-L-glutamate + L-methionine (EC 2.1.1.14)
   enzyme: 5-methyltetrahydropteroyltriglutamate:homocysteine S-methyltransferase, gene not recorded (protein methionine synthase)
   enzyme: methionine synthase [Arabidopsis thaliana], encoded by AtMS2 (At3g03780); located in cytosol
   enzyme: cobalamin-independent homocysteine transmethylase [Escherichia coli], encoded by metE (b3829); cofactors: Zn2+; inhibited by EDTA, 5-methyl-tetrahydropteroyl-α-glutamylglutamate, pteroyl-γ-glutamyl-γ-glutamylglutamate (competitive), tetrahydropteroyl-α-glutamylglutamate (competitive); located in cytosol
   enzyme: cobalamin-independent homocysteine transmethylase [Bacillus subtilis], encoded by metE (BSU13180)
   enzyme: cobalamin-independent methionine synthase [Corynebacterium glutamicum], encoded by metE (Cgl1139)
   enzyme: homocysteine methyltransferase [Saccharomyces cerevisiae], encoded by met6 (YER091C)
   enzyme: methionine synthase, gene not recorded; inhibited by phosphate, EDTA
   enzyme: methionine synthase, gene not recorded
   enzyme: cobalamin-independent homocysteine transmethylase [Solanum tuberosum], encoded by StMS1
   enzyme: cobalamin-independent homocysteine transmethylase [Arabidopsis thaliana], encoded by AtMS1; located in cytosol
   enzyme: cobalamin-independent homocysteine transmethylase [Catharanthus roseus], encoded by metE; located in cytosol
   follows step 7
16. L-homocysteine + a 5-methyltetrahydrofolate => L-methionine + a tetrahydrofolate (EC 2.1.1.13)
   enzyme: methionine synthase [Escherichia coli], encoded by metH (b4019); cofactors: methylcob(III)alamin, Zn2+; inhibited by L-methionine, 5,6,7,8-tetrahydrofolate; located in cytosol
   enzyme: methionine synthase [Methanothermobacter thermautotrophicus], encoded by metE (MTBMA_c11710); cofactors: a methylcobamide
   enzyme: methionine synthase [Homo sapiens], encoded by MTR (Q99707); cofactors: methylcob(III)alamin
   enzyme: cob(I)alamin-dependent methionine synthase [Corynebacterium glutamicum], encoded by metH (Q8NQD1)
   enzyme: methionine synthase, gene not recorded; cofactors: methylcob(III)alamin
   enzyme: cobalamin-dependent methionine synthase [Rattus norvegicus], encoded by Mtr
   enzyme: cobalamin-dependent methionine synthase [Phaeobacter inhibens], encoded by PGA1_c13350 (I7EYQ6), PGA1_c13370 (I7EW88), PGA1_c16040 (I7E0U3)
   follows step 7
17. L-homoserine + ATP => H+ + O-phospho-L-homoserine + ADP (EC 2.7.1.39)
   enzyme: homoserine kinase [Arabidopsis thaliana], encoded by hsk (At2g17265); cofactors: K+, Mg2+; located in chloroplast
   enzyme: homoserine kinase [Escherichia coli], encoded by thrB (b0003); cofactors: K+, Mg2+; inhibited by L-cysteine (competitive), L-lysine (noncompetitive), L-homoserine, 2-aminobutanoate (competitive), 2-chloro-L-alanine (competitive), L-homocysteine (competitive), L-threonine (competitive); located in cytosol
   enzyme: homoserine kinase [Methanocaldococcus jannaschii], encoded by thrB (MJ1104); cofactors: Mg2+; inhibited by L-threonine (competitive)
   enzyme: homoserine kinase [Desulfovibrio vulgaris], encoded by thrB (B8DPL9)
   follows step 4
18. O-phospho-L-homoserine + H2O => phosphate + L-threonine (EC 4.2.3.1)
   enzyme: threonine synthase [Escherichia coli], encoded by thrC (b0004); cofactors: pyridoxal 5'-phosphate; inhibited by 4-phosphooxy-L-threonine; located in cytosol
   enzyme: threonine synthase [Methanocaldococcus jannaschii], encoded by thrC (MJ1465); cofactors: pyridoxal 5'-phosphate

Genes (49): aspC, Got1, GOT1, AAT3, serC, AAT2, aspB-2, lysCβ, dapG, thrA, MJ0571, lysC, metL, AK3, yclM, asd, AT1G14810, metA, STR2, metB, malY, metC, STR3, CBL1, dapA, DapA, dapB, dapD, dapC, argD, dapE, dapF, lysA, AT3G14390, AT5G11880, AtMS2, metE, met6, StMS1, AtMS1, metH, MTR, Mtr, PGA1_c13350, PGA1_c13370, PGA1_c16040, hsk, thrB, thrC

This is the pathway superpathway of L-lysine, L-threonine and L-methionine biosynthesis I

Identifier: P4-PWY
Pathway class: Amino Acid Biosynthesis
Part of: aspartate superpathway
Sub-pathways: L-methionine biosynthesis I; superpathway of L-threonine biosynthesis; L-lysine biosynthesis I
Expected taxonomic range: Bacteria
Key reactions: tetrahydrodipicolinate succinylase; homoserine O-succinyltransferase; O-succinylhomoserine(thiol)-lyase
